Schematic depicting the effect of the PI3-K/Akt pathway and the JNK pathway on Bad activation in the peripheral area after brain ischemia/reperfusion injury and pharmacological manipulation
Bad as a converging signaling molecule between survival PI3-K/Akt and death JNK in neurons after transient focal cerebral ischemia in rats. Hiroshi Kamada, et al. J Cereb Blood Flow Metab. ;27(3):521-533. PMC1804097, Figure 7

Schematic depicting the effect of the PI3-K/Akt pathway and the JNK pathway on Bad activation in the peripheral area after brain ischemia/reperfusion injury and pharmacological manipulation. The PI3-K/Akt pathway promotes phosphorylation of Bad and the association of Bad with 14-3-3, which mediates cell survival. In contrast, the JNK pathway encourages the dissociation of Bad from 14-3-3, the dephosphorylation of Bad, and the dimerization of Bad with Bcl-XL or Bcl-2, followed by cell death. After ischemia/reperfusion injury, the signal balance between the PI3-K/Akt pathway and the JNK pathway regulates Bad activation. Bad might play a crucial role as a determinant of cell fate after cerebral ischemia. MAPKKK, mitogen-activated protein kinase kinase kinase; MAPKK, mitogen-activated protein kinase kinase; P, phosphate group.

Possible Homo sapiens genes, matched automatically to the figure's text: BCL2, AKT1, PIK3CA, AKT3, YWHAQ, MAPK9, BAD, MAPK8, MAP2K6, PIK3R5, MAP2K3, MAP2K5, PIK3CB, MAPK10, AKT2, PIK3R4, PIK3R3, PIK3R6, MAP2K4, PIK3CD, BCL2L1, PIK3CG, MAP2K7
